iECDH10B_1368: Transport Inner Membrane
Organism: Escherichia coli str. K-12 substr. DH10B
5 reactions and 2 genes.

- ATP [cytosol] + L Cystine [periplasm] + H2O [cytosol] → ADP [cytosol] + L Cystine [cytosol] + H+ [cytosol] + Phosphate [cytosol]. L cystine uptake via ABC system periplasm (EC 3.6.3.21), no gene assigned.
- L-tartrate [periplasm] ⇌ L-tartrate [cytosol]. Tartrate facilitated transport periplasm, no gene assigned.
- Aminoimidazole-riboside [periplasm] ⇌ Aminoimidazole-riboside [cytosol]. Aminoimidazole riboside facilitated transport periplasm, no gene assigned.
- 2 H+ [periplasm] + Oxaloacetate [periplasm] → 2 H+ [cytosol] + Oxaloacetate [cytosol]. Oxaloacetate transport via proton symport 2 H  periplasm, encoded by dctA.
- 4-Hydroxyphenylacetate [periplasm] + H+ [periplasm] → 4-Hydroxyphenylacetate [cytosol] + H+ [cytosol]. 4 hydroxyphenylacetate transport in via proton symport periplasm, encoded by yfaV.